Renal tubular epithelial cells: the neglected mediator of tubulointerstitial fibrosis after injury
Renal tubular epithelial cells: the neglected mediator of tubulointerstitial fibrosis after injury. Ruochen Qi, et al. Cell Death Dis. 2018 Nov;9(11):1126. PMC6233178, F1

Mitochondria undergo metabolic disorders, manifested by decreased fatty acid oxidation. Mitochondria can also produce ROS and further activate the NLRP3/inflammasome. Production of mitochondrial ROS is also related to the expression of proinflammatory factors. ER stress caused by misfolded proteins can start the unfolded protein reaction (UPR), including activation of GRP78 and downstream signaling, including the PERK–eIF2–ATF4 pathway and ATF6 pathway. However, persistent activation of UPR can result in apoptosis. Autophagy plays a dual role. This process can either avoid apoptosis or aggravate renal fibrosis, depending on different situations. Injuries can also lead to epigenetic changes and changes in mRNA expression

Candidate Homo sapiens genes, from OCR of the figure and alias matching: EIF2A, ATF6, ATF4, ATF5, ROS1, NLRP3, IL1B
